Reaction: 1-16:1(9Z)-2-lysophosphatidylcholine (MNXM1091650) + (9Z,12Z,15Z)-octadecatrienoate (MNXM1108303) = Phosphatidylcholine(16:1(9Z)/18:3(9Z,12Z,15Z)) (MNXM1093738) + H2O (WATER)
Not balanced or not checked.

The same reaction in each source database:
- BiGG: H+ + Alpha-Linolenic acid, C18:3, n-3 + 1-16:1(9Z)-2-lysophosphatidylcholine = H2O H2O + Phosphatidylcholine(16:1(9Z)/18:3(9Z,12Z,15Z))

Names: Phospholipase A2 (16:1(9Z)/18:3(9Z,12Z,15Z)) (phosphatidylcholine)

Source identifiers: BiGG PLA2PC_HDE_ALNA_c
MetaNetX MNXR160872
